Automatic matches of the figure's words to Homo sapiens gene names (unchecked): MFAP1

Caption: The network of the potential biomarkers changing for NAFLD and EIH-treated modulation according to the KEGG PATHWAY database. Column value in histograms is expressed as mean ± S.D. Metabolite names in red and green represent elevation and inhibition, respectively. Metabolite names in black mean they were not detected in our experiment. The bule words are pathway's names. PRPP: phosphoribosyl pyrophosphate.
Paper: Analysis of Therapeutic Effect of Ilex hainanensis Merr. Extract on Nonalcoholic Fatty Liver Disease through Urine Metabolite Profiling by Ultraperformance Liquid Chromatography/Quadrupole Time of Flight Mass Spectrometry. Jing-jing Li, et al. Evid Based Complement Alternat Med. 2013;2013:451975. PMC3771456, F7
Pathway figure: The network of the potential biomarkers changing for NAFLD and EIH-treated modulation according to the KEGG PATHWAY database
